Organism: Mus musculus
Source: CORUM 5.0

Subunits:
- Esr2
- Ncoa2

Complex: Esr2-Ncoa2 complex